multiple organisms: enzymatic reactions outside pathways, EC 2.8

Source: MetaCyc

Reactions:
- succinyl-CoA + (S)-citramalate <=> (3S)-citramalyl-CoA + succinate (EC 2.8.3.22; 2.8.3.7-RXN)
   enzyme: succinate—citramalate CoA-transferase [Chloroflexus aurantiacus], encoded by smtA (Caur_0179) + smtB (Caur_0178)
- a [ThiI sulfur-carrier protein]-S-sulfanyl-L-cysteine + a uracil in tRNA + ATP + 2 reduced ferredoxin [iron-sulfur] cluster + H+ => a 4-thiouracil in tRNA + a [ThiI sulfur-carrier protein]-L-cysteine + AMP + diphosphate + 2 oxidized ferredoxin [iron-sulfur] cluster (EC 2.8.1.4; RXN-18388)
   enzyme: tRNA uridine 4-sulfurtransferase [Escherichia coli], encoded by thiI (b0423); inhibited by 5-((2-iodoacetamido)ethyl)-1-aminonapthalene sulfate (irreversible); located in cytosol
- a phenol + an aryl sulfate <=> an aryl sulfate + a phenol (EC 2.8.2.22; ARYLSULFATE-SULFOTRANSFERASE-RXN)
   enzyme: aryl-sulfate sulfotransferase [Eubacterium sp. A-44], encoded by astA (Q0PVM6)
- 3'-phosphoadenylyl-sulfate + (22R,23R)-28-homobrassinolide => adenosine 3',5'-bisphosphate + (22R,23R)-28-homobrassinolide 22-sulfate + H+ (EC 2.8.2.M2; RXN-10869)
   enzyme: (22R,23R)-28-homobrassinolide-22-O-sulfotransferase [Arabidopsis thaliana], encoded by SOT10 (At2g14920)
- 3'-phosphoadenylyl-sulfate + androsterone => adenosine 3',5'-bisphosphate + androsterone sulfate + H+ (EC 2.8.2.15; RXN-20216)
   enzyme: androsterone sulfotransferase [Homo sapiens], encoded by SULT2A1 (Q06520); located in cytosol, cytoplasm
- O-phospho-L-serine + thiosulfate => S-sulfo-L-cysteine + phosphate (EC 2.8.5.1; RXN-18665)
   enzyme: 3-phospho-L-serine-dependent S-sulfo-L-cysteine synthase [Mycobacterium tuberculosis], encoded by cysK2 (Rv0848); cofactors: pyridoxal 5'-phosphate; located in cytosol, cell wall (sensu Actinobacteria)
- thiosulfate + a reduced thioredoxin => an oxidized thioredoxin + sulfite + hydrogen sulfide + H+ (EC 2.8.1.-; RXN0-6385)
   enzyme: thiosulfate sulfurtransferase [Escherichia coli], encoded by glpE (b3425); located in cytosol
- a [protein]-L-tyrosine + 3'-phosphoadenylyl-sulfate => adenosine 3',5'-bisphosphate + a protein L-tyrosine-O-sulfate + H+ (EC 2.8.2.20; PROTEIN-TYROSINE-SULFOTRANSFERASE-RXN)
   enzyme: protein-tyrosine sulfotransferase [Homo sapiens], encoded by TPST1 (O60507); located in Golgi membrane
- MoO2-molybdopterin cofactor + L-cysteine + a reduced unknown electron carrier => thio-molybdenum cofactor + L-alanine + H2O + an oxidized unknown electron carrier (EC 2.8.1.9; RXN-21548)
   enzyme: molybdenum cofactor sulfurtransferase, gene not recorded; cofactors: pyridoxal 5'-phosphate
- 2 S-adenosyl-L-methionine + a [ribosomal protein S12] L-aspartate89 + a sulfurated [sulfur carrier] + a reduced unknown electron carrier => a [ribosomal protein S12]-3-methylsulfanyl-L-aspartate89 + S-adenosyl-L-homocysteine + an unsulfurated [sulfur carrier] + L-methionine + 5'-deoxyadenosine + an oxidized unknown electron carrier + 2 H+ (EC 2.8.4.4; RXN0-6366)
   enzyme: protein methylthiotransferase [Escherichia coli], encoded by rimO (b0835); cofactors: a [4Fe-4S] iron-sulfur cluster
- 3'-phosphoadenylyl-sulfate + 24-epicathasterone => adenosine 3',5'-bisphosphate + 24-epicathasterone-3-O-sulfate + H+ (EC 2.8.2.-; RXN-10879)
   enzyme: 24-epicathasterone sulfotransferase [Arabidopsis thaliana], encoded by AT2G03760 (At2g03760)
- 3'-phosphoadenylyl-sulfate + 4-methylphenol => adenosine 3',5'-bisphosphate + 4-methylphenyl sulfate + H+ (EC 2.8.2.1; RXN-15588)
   enzyme: 4-methylphenol sulfotransferase [Homo sapiens], encoded by SULT1A2 (P50226)
- 3'-phosphoadenylyl-sulfate + a phenol => adenosine 3',5'-bisphosphate + an aryl sulfate + H+ (EC 2.8.2.1; ARYL-SULFOTRANSFERASE-RXN)
   enzyme: phenol sulfotransferase [Homo sapiens], encoded by SULT1A2 (P50226)
- thiosulfate + 2 glutathione <=> H+ + sulfite + hydrogen sulfide + glutathione disulfide (EC 2.8.1.3; THIOSULFATE--THIOL-SULFURTRANSFERASE-RXN)
   enzyme: thiosulfate:glutathione sulfurtransferase [Saccharomyces cerevisiae], encoded by RDL1 (YOR285W); located in mitochondrion
   enzyme: thiosulfate-glutathione sulfurtransferase [Homo sapiens], encoded by TSTD1 (Q8NFU3); located in extracellular space, mitochondrial inner membrane, mitochondrion, mitochondrial lumen
- 3-sulfino-L-alanine + H2O => L-alanine + sulfite + H+ (EC 2.8.7.M1; RXN0-279)
   enzyme: cysteine sulfinate desulfinase [Escherichia coli], encoded by sufS (b1680); cofactors: pyridoxal 5'-phosphate; located in cytosol
   enzyme: cysteine sulfinate desulfinase [Escherichia coli], encoded by csdA (b2810); cofactors: pyridoxal 5'-phosphate; activated by pyruvate; located in cytosol
- 2 S-adenosyl-L-methionine + a sulfurated [sulfur carrier] + dethiobiotin + 2 reduced [2Fe-2S] ferredoxin => an unsulfurated [sulfur carrier] + biotin + 2 5'-deoxyadenosine + 2 L-methionine + 2 oxidized [2Fe-2S] ferredoxin (EC 2.8.1.6; 2.8.1.6-RXN)
   enzyme: biotin synthase [Escherichia coli], encoded by bioB (b0775); cofactors: a [2Fe-2S] iron-sulfur cluster, a [4Fe-4S] iron-sulfur cluster; inhibited by 5'-deoxyadenosine, S-adenosyl-L-homocysteine, L-methionine, sinefungin
   enzyme: biotin synthase, gene not recorded
- 2 S-adenosyl-L-methionine + N6-dimethylallyladenosine37 in tRNA + a sulfurated [sulfur carrier] + a reduced unknown electron carrier => 2-methylsulfanyl-N6-dimethylallyladenosine37 in tRNA + S-adenosyl-L-homocysteine + an unsulfurated [sulfur carrier] + 5'-deoxyadenosine + L-methionine + an oxidized unknown electron carrier + 2 H+ (EC 2.8.4.3; RXN0-5063)
   enzyme: isopentenyl-adenosine tRNA methylthiolase [Escherichia coli], encoded by miaB (b0661); located in cytosol
- 3'-phosphoadenylyl-sulfate + (22R,23R)-28-homocastasterone => adenosine 3',5'-bisphosphate + a (22R,23R)-28-homocastasterone sulfate (EC 2.8.2.M2; RXN-10873)
   enzyme: (22R,23R)-28-homocastasterone-O-sulfotransferase [Arabidopsis thaliana], encoded by SOT10 (At2g14920)
- 3'-phosphoadenylyl-sulfate + cortisol => adenosine 3',5'-bisphosphate + cortisol 21-sulfate + H+ (EC 2.8.2.18; CORTISOL-SULFOTRANSFERASE-RXN)
   enzyme: cortisol sulfotransferase [Homo sapiens], encoded by SULT2A1 (Q06520); located in cytosol, cytoplasm
- acetyl-CoA + (S)-citramalate <=> acetate + (3S)-citramalyl-CoA (EC 2.8.3.11; CITRAMALATE-COA-TRANSFERASE-RXN)
   enzyme: citramalate CoA-transferase, gene not recorded (protein subunit of citramalate-ACP transferase)
- 3'-phosphoadenylyl-sulfate + testosterone => adenosine 3',5'-bisphosphate + testosterone sulfate + H+ (EC 2.8.2.15; RXN-20217)
   enzyme: testosterone sulfotransferase [Homo sapiens], encoded by SULT2A1 (Q06520); located in cytosol, cytoplasm
- 3'-phosphoadenylyl-sulfate + an 11-hydroxyjasmonate => adenosine 3',5'-bisphosphate + an 11-hydroxyjasmonate sulfate + H+ (EC 2.8.2.39; RXN-10453)
   enzyme: 11-hydroxyjasmonate sulfotransferase, gene not recorded
   enzyme: hydroxyjasmonate sulfotransferase [Arabidopsis thaliana], encoded by ST2A
- 3'-phosphoadenylyl-sulfate + 3-β-hydroxyandrost-5-en-17-one => adenosine 3',5'-bisphosphate + 3-β-hydroxyandrost-5-en-17-one 3-sulfate + H+ (EC 2.8.2.15; RXN-20214)
   enzyme: dehydroepiandrosterone sulfotransferase [Homo sapiens], encoded by SULT2A1 (Q06520); located in cytosol, cytoplasm
   enzyme: dehydroepiandrosterone sulfotransferase [Homo sapiens], encoded by SULT2B1 (O00204); located in cytosol, endoplasmic reticulum, cytoplasm, nucleus
- 3'-phosphoadenylyl-sulfate + taurolithocholate => adenosine 3',5'-bisphosphate + taurolithocholate sulfate + H+ (EC 2.8.2.14; BILE-SALT-SULFOTRANSFERASE-RXN)
   enzyme: taurolithocholate sulfotransferase [Homo sapiens], encoded by SULT2A1 (Q06520); located in cytosol, cytoplasm
- 3'-phosphoadenylyl-sulfate + 24-epicathasterone => adenosine 3',5'-bisphosphate + 24-epicathasterone-22-O-sulfate + H+ (EC 2.8.2.-; RXN-10880)
   enzyme: 24-epicathasterone-22-O-sulfotransferase [Arabidopsis thaliana], encoded by AT2G03760 (At2g03760)
- lithocholoyl-CoA + cholate => lithocholate + choloyl-CoA (EC 2.8.3.25; RXN-17406)
   enzyme: lithocholyl-CoA transferase, gene not recorded (protein bile acid coenzyme A transferase)
   enzyme: bile acid CoA-transferase [[Clostridium] scindens ATCC 35704], encoded by baiF
- 3'-phosphoadenylyl-sulfate + cholesterol => adenosine 3',5'-bisphosphate + cholesterol sulfate + H+ (EC 2.8.2.15; RXN66-602)
   enzyme: cholesterol sulfotransferase [Homo sapiens], encoded by SULT2B1 (O00204); located in cytosol, endoplasmic reticulum, cytoplasm, nucleus
- 3'-phosphoadenylyl-sulfate + (22R,23R)-28-homocastasterone => adenosine 3',5'-bisphosphate + (22R,23R)-28-homocastasterone 22-O-sulfate + H+ (EC 2.8.2.M2; RXN-10874)
   enzyme: (22R,23R)-28-homocastasterone-22-O-sulfotransferase [Arabidopsis thaliana], encoded by SOT10 (At2g14920)
- acetyl-CoA + (E)-glutaconate <=> acetate + (E)-glutaconyl-CoA (EC 2.8.3.12; GLUTACONATE-COA-TRANSFERASE-RXN)
   enzyme: glutaconate CoA-transferase [Acidaminococcus fermentans], encoded by gctA (Acfer_1819) + gctB (Acfer_1818)
- 3'-phosphoadenylyl-sulfate + a cerebroside => a cerebroside 3-sulfate + adenosine 3',5'-bisphosphate + H+ (EC 2.8.2.11; GALACTOSYLCERAMIDE-SULFOTRANSFERASE-RXN)
   enzyme: Galactosylceramide sulfotransferase [Homo sapiens], encoded by GAL3ST1 (Q99999); located in plasma membrane (sensu Animalia)
- acetyl-CoA + oxalate <=> oxalyl-CoA + acetate (EC 2.8.3.19; RXN0-7075)
   enzyme: acetyl-CoA:oxalate CoA-transferase [Escherichia coli], encoded by yfdE (b2371); located in cytosol
- 3'-phosphoadenylyl-sulfate + (22R,23R)-28-homobrassinolide => adenosine 3',5'-bisphosphate + a (22R,23R)-28-homobrassinolide sulfate (EC 2.8.2.M2; RXN-10868)
   enzyme: (22R,23R)-28-homobrassinolide-O-sulfotransferase [Arabidopsis thaliana], encoded by SOT10 (At2g14920)
- 3'-phosphoadenylyl-sulfate + pregnenolone => adenosine 3',5'-bisphosphate + pregnenolone sulfate + H+ (EC 2.8.2.15; RXN-20215)
   enzyme: pregnenolone sulfotransferase [Homo sapiens], encoded by SULT2A1 (Q06520); located in cytosol, cytoplasm
   enzyme: pregnenolone sulfotransferase [Homo sapiens], encoded by SULT2B1 (O00204); located in cytosol, endoplasmic reticulum, cytoplasm, nucleus
- 3'-phosphoadenylyl-sulfate + a keratan => adenosine 3',5'-bisphosphate + a keratan sulfate + H+ (EC 2.8.2.21; KERATAN-SULFOTRANSFERASE-RXN)
   enzyme: keratan 6-sulfotransferase [Homo sapiens], encoded by CHST1 (O43916); located in membrane
- succinyl-CoA + (R)-citramalate <=> succinate + (3R)-citramalyl-CoA (EC 2.8.3.20; RXN-8966)
   enzyme: succinyl-CoA:R-citramalate coenzyme A transferase, gene not recorded (protein succinyl-CoA:R-citramalate coenzyme A transferase subunit)
   enzyme: succinyl-CoA--D-citramalate CoA-transferase [Chloroflexus aurantiacus], encoded by sct
- 3'-phosphoadenylyl-sulfate + a [heparan-sulfate]-β-D-glucuronate => adenosine 3',5'-bisphosphate + a [heparan-sulfate]-2-O-sulfo-β-D-glucuronate + H+ (EC 2.8.2.-; RXN-11559)
   enzyme: [heparan sulfate]-β-D-glucuronate-2-O-sulfotransferase [Homo sapiens], encoded by HS2ST1 (Q7LGA3)
   enzyme: [heparan sulfate]-uronosyl-2-O-sulfotransferase [Homo sapiens], encoded by HS2ST1 (O75036); located in Golgi membrane
- 3'-phosphoadenylyl-sulfate + glycolithocholate => adenosine 3',5'-bisphosphate + glycolithocholate 3-sulfate + H+ (EC 2.8.2.14; RXN-8729)
   enzyme: glycolithocholate sulfotransferase [Homo sapiens], encoded by SULT2A1 (Q06520); located in cytosol, cytoplasm
- 3'-phosphoadenylyl-sulfate + 24-epibrassinolide => adenosine 3',5'-bisphosphate + a 24-epibrassinolide sulfate (EC 2.8.2.M2; RXN-10878)
   enzyme: 24-epibrassinolide sulfotransferase [Arabidopsis thaliana], encoded by SOT10 (At2g14920)
- an [L-cysteine desulfurase]-S-sulfanyl-L-cysteine + a cytosine32 in tRNA + ATP + 2 reduced ferredoxin [iron-sulfur] cluster + H+ => an [L-cysteine desulfurase]-L-cysteine + a 2-thiocytosine32 in tRNA + AMP + diphosphate + 2 oxidized ferredoxin [iron-sulfur] cluster (EC 2.8.1.M2; TRNA-S-TRANSFERASE-RXN)
   enzyme: tRNA cytosine32 2-sulfurtransferase [Escherichia coli], encoded by ttcA (b1344); activated by L-dithiothreitol, cysteine desulfurase, ATP
- 2-oxoglutaryl-CoA + glutarate <=> 2-oxoglutarate + glutaryl-CoA (EC 2.8.3.-; RXN-18697)
   enzyme: 2-oxoglutaryl-CoA-glutarate CoA-transferase [Homo sapiens], encoded by SUGCT (Q9HAC7); located in mitochondrial lumen
- 3'-phosphoadenylyl-sulfate + indoxyl => adenosine 3',5'-bisphosphate + indoxyl sulfate + H+ (EC 2.8.2.1; RXN-15587)
   enzyme: indoxyl sulfotransferase [Homo sapiens], encoded by SULT1A2 (P50226)
- deoxycholoyl-CoA + cholate => deoxycholate + choloyl-CoA (EC 2.8.3.25; RXN-15366)
   enzyme: deoxycholyl-CoA transferase, gene not recorded (protein bile acid coenzyme A transferase)
   enzyme: deoxycholyl-CoA transferase [Clostridium scindens], encoded by baiF (P19413), baiK (B4YST4)
   enzyme: bile acid CoA-transferase [[Clostridium] scindens ATCC 35704], encoded by baiF
- 9-mercaptodethiobiotin <=> 2 H+ + biotin (EC 2.8.1; RXN-5985)
   enzyme: biotin synthase, gene not recorded (protein biotin synthase subunit); inhibited by acidomycin
